(S)-cis-N-Methyl-7,8,13,14-tetrahydroprotoberberine
KEGG compound C05318

Properties:
- Formula: C18H20N
- Exact mass: 250.1596
- Mol weight: 250.36

Reactions:
- S-Adenosyl-L-methionine + (S)-Tetrahydroprotoberberine <=> S-Adenosyl-L-homocysteine + (S)-cis-N-Methyl-7,8,13,14-tetrahydroprotoberberine (R04716, EC 2.1.1.122)

Comment:
- Generic compound in reaction hierarchy

Cross-references:
- PubChem: 7700
- ChEBI: 50537
- J-GLOBAL: J2.755.471G
